Reaction: O-[S-(13Z,25Z-tetratetracontadienoylpantetheine)-4'-phosphoryl]-L-serine residue (MNXM11020) + H(+) (MNXM1) + a malonyl-[acp] (MNXM731939) = O-[S-3-oxo-(15Z,27Z-hexatetracontadienoylpantetheine)-4'-phosphoryl]-L-serine residue (MNXM11025) + CO2 (MNXM13) + a soluble [acyl-carrier protein] (MNXM740695)
Mass and charge balanced.
Compounds:
- O-[S-(13Z,25Z-tetratetracontadienoylpantetheine)-4'-phosphoryl]-L-serine residue (MNXM11020; chebi:87898), C58H107N3O9PS*2, charge -1, SMILES [*]N[C@@H](COP(=O)([O-])OCC(C)(C)[C@@H](O)C(=O)NCCC(=O)NCCSC(=O)CCCCCCCCCCC/C=C\CCCCCCCCCC/C=C\CCCCCCCCCCCCCCCCCC)C([*])=O
- H(+) (MNXM1; mnx:PROTON), H, charge 1, SMILES [H+]
- a malonyl-[acp] (MNXM731939; metacycM:MALONYL-ACP), C17H26N3O11PS*2, charge -2, SMILES [*]N[C@@H](COP(=O)([O-])OCC(C)(C)[C@@H](O)C(=O)NCCC(=O)NCCSC(=O)CC(=O)[O-])C([*])=O
- O-[S-3-oxo-(15Z,27Z-hexatetracontadienoylpantetheine)-4'-phosphoryl]-L-serine residue (MNXM11025; chebi:87899), C60H109N3O10PS*2, charge -1, SMILES [*]N[C@@H](COP(=O)([O-])OCC(C)(C)[C@@H](O)C(=O)NCCC(=O)NCCSC(=O)CC(=O)CCCCCCCCCCC/C=C\CCCCCCCCCC/C=C\CCCCCCCCCCCCCCCCCC)C([*])=O
- CO2 (MNXM13; chebi:16526), CO2, charge 0, SMILES O=C=O
- a soluble [acyl-carrier protein] (MNXM740695; metacycM:ACP), C14H25N3O8PS*2, charge -1, SMILES [*]N[C@@H](COP(=O)([O-])OCC(C)(C)[C@@H](O)C(=O)NCCC(=O)NCCS)C([*])=O

The same reaction in each source database:
- MetaCyc: a cis,cis-delta13,25-C44:2-[acp] + a malonyl-[acp] + H+ => a cis,cis-delta15,27-3-oxo-C46:2-[acp] + a soluble [acyl-carrier protein] + CO2

Names: cis,cis-delta15,27-3-oxo-C46:2-[acyl-carrier protein] synthase; meromycolic acid 3-oxoacyl-(acyl carrier protein) synthase II
EC numbers: 2.3.1.294 (meromycolic acid 3-oxoacyl-(acyl carrier protein) synthase II)
Source identifiers: MetaCyc RXN1G-424
MetaNetX MNXR123570
